Curated chemical-gene interactions, Comparative Toxicogenomics Database
Organism: Xenopus laevis

Interactions in context:
- the compound inhibits the reaction [[6-fluorotestosterone co-treated with Norgestrel] binds to and results in increased activity of AR.L protein] (PMID 33049310)
- the compound binds to and results in decreased activity of ESR2.L protein (PMID 33049310)
- the compound binds to and results in decreased activity of THRA.L protein (PMID 33049310)

Compound: 17 alpha-Hydroxyprogesterone Caproate (MeSH D000077713)
